MNXR174457: oligopeptidase A

Reaction: 2 Peptides = Oligopeptide
Not balanced or not checked.
Compounds:
- Peptides (MNXM588971; seedM:cpd27839), *, charge 0, SMILES [*]
- Oligopeptide (MNXM96973; keggC:C00098), C4H6N2O3*2, charge 0, SMILES [*]C(N)C(=O)NC([*])C(=O)O
EC numbers: 3.4.24.70 (oligopeptidase A)

The same reaction in each source database:
- ModelSEED rxn18109 (oligopeptidase A; 3.4.24.70-RXN.c; 68000-M signalpeptide hydrolase): OLIGOPEPTIDES = 2 Peptides
